Polypeptide chain elongation in Wigglesworthia glossinidia brevipalpis

Class: Protein biosynthesis

Member: Elongation factor P, gene efp (WIGBR2870), UniProt Q8D2R7
  Location: Cytoplasm
  Function: Involved in peptide bond synthesis. Alleviates ribosome stalling that occurs when 3 or more consecutive Pro residues or the sequence PPG is present in a protein, possibly by augmenting the peptidyl transferase activity of the ribosome. Modification of Lys-35 is required for alleviation.
  Evidence for the pathway: by sequence model
